alpinetin
Homo sapiens, Comparative Toxicogenomics Database, MeSH C436748

Interactions in context:
- alpinetin inhibits the reaction [IL1B protein results in decreased expression of ACAN mRNA] (PMID 39322069)
- alpinetin inhibits the reaction [IL1B protein results in decreased expression of ACAN protein] (PMID 39322069)
- TLR4 protein inhibits the reaction [alpinetin inhibits the reaction [IL1B protein results in decreased expression of ACAN mRNA]] (PMID 39322069)
- TLR4 protein inhibits the reaction [alpinetin inhibits the reaction [IL1B protein results in decreased expression of ACAN protein]] (PMID 39322069)
- AHR protein affects the reaction [[alpinetin co-treated with TNF protein] results in decreased expression of SQSTM1 protein] (PMID 31676321)
- AHR protein affects the reaction [[alpinetin co-treated with TNF protein] results in increased expression of ATG5 mRNA] (PMID 31676321)
- AHR protein affects the reaction [[alpinetin co-treated with TNF protein] results in increased expression of ATG7 mRNA] (PMID 31676321)
- AHR protein affects the reaction [[alpinetin co-treated with TNF protein] results in increased expression of BECN1 protein] (PMID 31676321)
- AHR protein affects the reaction [alpinetin inhibits the reaction [TNF protein results in decreased expression of TSC2 mRNA]] (PMID 31676321)
- AHR protein affects the reaction [alpinetin inhibits the reaction [TNF protein results in increased cleavage of CASP3 protein]] (PMID 31676321)
- AHR protein affects the reaction [alpinetin inhibits the reaction [TNF protein results in increased phosphorylation of RPS6KB1 protein]] (PMID 31676321)
- AHR protein affects the reaction [alpinetin inhibits the reaction [TNF protein results in increased phosphorylation of RPS6 protein]] (PMID 31676321)
- AHR protein affects the reaction [alpinetin promotes the reaction [TNF protein results in increased expression of and results in increased lipidation of MAP1LC3B protein]] (PMID 31676321)
- AHR protein affects the reaction [[TNF protein co-treated with alpinetin co-treated with benzyloxycarbonylleucyl-leucyl-leucine aldehyde] results in increased ubiquitination of SUV39H1 protein] (PMID 31676321)
- AHR protein affects the reaction [[TNF protein co-treated with alpinetin] results in decreased expression of SUV39H1 protein] (PMID 31676321)
- alpinetin promotes the reaction [TNF promotes the reaction [AHR protein binds to SUV39H1 protein]] (PMID 31676321)
- ARNT protein affects the reaction [alpinetin inhibits the reaction [TNF protein results in decreased expression of CYP1A1 protein]] (PMID 31676321)
- 2-methyl-2H-pyrazole-3-carboxylic acid (2-methyl-4-o-tolylazophenyl)amide inhibits the reaction [[alpinetin co-treated with TNF protein] results in increased expression of ATG5 mRNA] (PMID 31676321)
- [alpinetin co-treated with TNF protein] results in increased expression of ATG5 mRNA (PMID 31676321)
- TSC2 protein affects the reaction [[alpinetin co-treated with TNF protein] results in increased expression of ATG5 mRNA] (PMID 31676321)
- 2-methyl-2H-pyrazole-3-carboxylic acid (2-methyl-4-o-tolylazophenyl)amide inhibits the reaction [[alpinetin co-treated with TNF protein] results in increased expression of ATG7 mRNA] (PMID 31676321)
- [alpinetin co-treated with TNF protein] results in increased expression of ATG7 mRNA (PMID 31676321)
- TSC2 protein affects the reaction [[alpinetin co-treated with TNF protein] results in increased expression of ATG7 mRNA] (PMID 31676321)
- alpinetin inhibits the reaction [IL1B protein results in increased expression of BAX protein] (PMID 39322069)
- TLR4 protein inhibits the reaction [alpinetin inhibits the reaction [IL1B protein results in increased expression of BAX protein]] (PMID 39322069)
- alpinetin inhibits the reaction [IL1B protein results in decreased expression of BCL2 protein] (PMID 39322069)
- TLR4 protein inhibits the reaction [alpinetin inhibits the reaction [IL1B protein results in decreased expression of BCL2 protein]] (PMID 39322069)
- 2-methyl-2H-pyrazole-3-carboxylic acid (2-methyl-4-o-tolylazophenyl)amide inhibits the reaction [[alpinetin co-treated with TNF protein] results in increased expression of BECN1 protein] (PMID 31676321)
- [alpinetin co-treated with TNF protein] results in increased expression of BECN1 protein (PMID 31676321)
- TSC2 protein affects the reaction [[alpinetin co-treated with TNF protein] results in increased expression of BECN1 protein] (PMID 31676321)
- 2-methyl-2H-pyrazole-3-carboxylic acid (2-methyl-4-o-tolylazophenyl)amide affects the reaction [alpinetin inhibits the reaction [TNF protein results in increased cleavage of CASP3 protein]] (PMID 31676321)
- alpinetin inhibits the reaction [IL1B protein results in increased activity of and results in increased cleavage of CASP3 protein] (PMID 39322069)
- alpinetin inhibits the reaction [TNF protein results in increased cleavage of CASP3 protein] (PMID 31676321)
- Chloroquine inhibits the reaction [alpinetin inhibits the reaction [TNF protein results in increased cleavage of CASP3 protein]] (PMID 31676321)
- TLR4 protein inhibits the reaction [alpinetin inhibits the reaction [IL1B protein results in increased activity of and results in increased cleavage of CASP3 protein]] (PMID 39322069)
- TSC2 protein affects the reaction [alpinetin inhibits the reaction [TNF protein results in increased cleavage of CASP3 protein]] (PMID 31676321)
- alpinetin inhibits the reaction [IL1B protein results in decreased activity of CAT protein] (PMID 39322069)
- TLR4 protein inhibits the reaction [alpinetin inhibits the reaction [IL1B protein results in decreased activity of CAT protein]] (PMID 39322069)
- alpinetin inhibits the reaction [TNF protein results in decreased expression of CLDN7 mRNA] (PMID 31676321)
- alpinetin inhibits the reaction [IL1B protein results in decreased expression of COL2A1 mRNA] (PMID 39322069)
- alpinetin inhibits the reaction [IL1B protein results in decreased expression of COL2A1 protein] (PMID 39322069)
- TLR4 protein inhibits the reaction [alpinetin inhibits the reaction [IL1B protein results in decreased expression of COL2A1 mRNA]] (PMID 39322069)
- TLR4 protein inhibits the reaction [alpinetin inhibits the reaction [IL1B protein results in decreased expression of COL2A1 protein]] (PMID 39322069)
- alpinetin inhibits the reaction [IL1B protein results in increased secretion of CXCL8 protein] (PMID 39322069)
- TLR4 protein inhibits the reaction [alpinetin inhibits the reaction [IL1B protein results in increased secretion of CXCL8 protein]] (PMID 39322069)
- alpinetin inhibits the reaction [TNF protein results in decreased expression of CYP1A1 protein] (PMID 31676321)
- alpinetin inhibits the reaction [IL1B protein results in increased secretion of IL12A protein] (PMID 39322069)
- TLR4 protein inhibits the reaction [alpinetin inhibits the reaction [IL1B protein results in increased secretion of IL12A protein]] (PMID 39322069)
- alpinetin inhibits the reaction [IL1B protein results in increased expression of MMP3 mRNA] (PMID 39322069)
- alpinetin inhibits the reaction [IL1B protein results in increased expression of MMP3 protein] (PMID 39322069)
- alpinetin inhibits the reaction [IL1B protein results in increased expression of MYD88 mRNA] (PMID 39322069)
- alpinetin inhibits the reaction [IL1B protein results in increased expression of MYD88 protein] (PMID 39322069)
- alpinetin inhibits the reaction [IL1B protein results in increased expression of TLR4 mRNA] (PMID 39322069)
- alpinetin inhibits the reaction [IL1B protein results in increased expression of TLR4 protein] (PMID 39322069)
- alpinetin inhibits the reaction [IL1B protein results in increased secretion of IL6 protein] (PMID 39322069)
- alpinetin inhibits the reaction [IL1B protein results in increased secretion of TNF protein] (PMID 39322069)
- TLR4 protein inhibits the reaction [alpinetin inhibits the reaction [IL1B protein results in increased expression of MMP3 mRNA]] (PMID 39322069)
- TLR4 protein inhibits the reaction [alpinetin inhibits the reaction [IL1B protein results in increased expression of MMP3 protein]] (PMID 39322069)
- TLR4 protein inhibits the reaction [alpinetin inhibits the reaction [IL1B protein results in increased expression of MYD88 mRNA]] (PMID 39322069)
- TLR4 protein inhibits the reaction [alpinetin inhibits the reaction [IL1B protein results in increased expression of MYD88 protein]] (PMID 39322069)
- TLR4 protein inhibits the reaction [alpinetin inhibits the reaction [IL1B protein results in increased secretion of IL6 protein]] (PMID 39322069)
- TLR4 protein inhibits the reaction [alpinetin inhibits the reaction [IL1B protein results in increased secretion of TNF protein]] (PMID 39322069)
- 2-methyl-2H-pyrazole-3-carboxylic acid (2-methyl-4-o-tolylazophenyl)amide inhibits the reaction [alpinetin promotes the reaction [TNF protein results in increased expression of and results in increased lipidation of MAP1LC3B protein]] (PMID 31676321)
- alpinetin promotes the reaction [TNF protein results in increased expression of and results in increased lipidation of MAP1LC3B protein] (PMID 31676321)
- TSC2 protein affects the reaction [alpinetin promotes the reaction [TNF protein results in increased expression of and results in increased lipidation of MAP1LC3B protein]] (PMID 31676321)
- alpinetin inhibits the reaction [TNF protein results in decreased expression of OCLN mRNA] (PMID 31676321)
- 2-methyl-2H-pyrazole-3-carboxylic acid (2-methyl-4-o-tolylazophenyl)amide inhibits the reaction [alpinetin inhibits the reaction [TNF protein results in increased phosphorylation of RPS6 protein]] (PMID 31676321)
- alpinetin inhibits the reaction [TNF protein results in increased phosphorylation of RPS6 protein] (PMID 31676321)
- TSC2 protein affects the reaction [alpinetin inhibits the reaction [TNF protein results in increased phosphorylation of RPS6 protein]] (PMID 31676321)
- 2-methyl-2H-pyrazole-3-carboxylic acid (2-methyl-4-o-tolylazophenyl)amide inhibits the reaction [alpinetin inhibits the reaction [TNF protein results in increased phosphorylation of RPS6KB1 protein]] (PMID 31676321)
- alpinetin inhibits the reaction [TNF protein results in increased phosphorylation of RPS6KB1 protein] (PMID 31676321)
- TSC2 protein affects the reaction [alpinetin inhibits the reaction [TNF protein results in increased phosphorylation of RPS6KB1 protein]] (PMID 31676321)
- 2-methyl-2H-pyrazole-3-carboxylic acid (2-methyl-4-o-tolylazophenyl)amide inhibits the reaction [[alpinetin co-treated with TNF protein] results in decreased expression of SQSTM1 protein] (PMID 31676321)
- [alpinetin co-treated with TNF protein] results in decreased expression of SQSTM1 protein (PMID 31676321)
- TSC2 protein affects the reaction [[alpinetin co-treated with TNF protein] results in decreased expression of SQSTM1 protein] (PMID 31676321)
- 2-methyl-2H-pyrazole-3-carboxylic acid (2-methyl-4-o-tolylazophenyl)amide inhibits the reaction [[TNF protein co-treated with alpinetin co-treated with benzyloxycarbonylleucyl-leucyl-leucine aldehyde] results in increased ubiquitination of SUV39H1 protein] (PMID 31676321)
- 2-methyl-2H-pyrazole-3-carboxylic acid (2-methyl-4-o-tolylazophenyl)amide inhibits the reaction [[TNF protein co-treated with alpinetin] results in decreased expression of SUV39H1 protein] (PMID 31676321)
- benzyloxycarbonylleucyl-leucyl-leucine aldehyde inhibits the reaction [[TNF protein co-treated with alpinetin] results in decreased expression of SUV39H1 protein] (PMID 31676321)
- [TNF protein co-treated with alpinetin co-treated with benzyloxycarbonylleucyl-leucyl-leucine aldehyde] results in increased ubiquitination of SUV39H1 protein (PMID 31676321)
- [TNF protein co-treated with alpinetin] results in decreased expression of SUV39H1 protein (PMID 31676321)
- 2-methyl-2H-pyrazole-3-carboxylic acid (2-methyl-4-o-tolylazophenyl)amide inhibits the reaction [alpinetin inhibits the reaction [TNF protein results in decreased expression of TSC2 mRNA]] (PMID 31676321)
- alpinetin inhibits the reaction [TNF protein results in decreased expression of TSC2 mRNA] (PMID 31676321)
- alpinetin inhibits the reaction [TNF protein results in decreased expression of TSC2 protein] (PMID 31676321)

Effects on cell and tissue processes:
- 2-methyl-2H-pyrazole-3-carboxylic acid (2-methyl-4-o-tolylazophenyl)amide inhibits the reaction [alpinetin inhibits the reaction [TNF protein results in increased apoptotic process]], in Caco-2 Cells (PMID 31676321)
- 2-methyl-2H-pyrazole-3-carboxylic acid (2-methyl-4-o-tolylazophenyl)amide inhibits the reaction [alpinetin inhibits the reaction [TNF protein results in increased apoptotic process]], in Colon, Cell Line (PMID 31676321)
- AHR protein affects the reaction [alpinetin inhibits the reaction [TNF protein results in increased apoptotic process]], in Caco-2 Cells (PMID 31676321)
- AHR protein affects the reaction [alpinetin inhibits the reaction [TNF protein results in increased apoptotic process]], in Colon, Cell Line (PMID 31676321)
- alpinetin inhibits the reaction [IL1B protein results in increased apoptotic process], in Nucleus Pulposus, Cells, Cultured (PMID 39322069)
- alpinetin inhibits the reaction [TNF protein results in increased apoptotic process], in Caco-2 Cells (PMID 31676321)
- alpinetin inhibits the reaction [TNF protein results in increased apoptotic process], in Colon, Cell Line (PMID 31676321)
- Chloroquine inhibits the reaction [alpinetin inhibits the reaction [TNF protein results in increased apoptotic process]], in Caco-2 Cells (PMID 31676321)
- Chloroquine inhibits the reaction [alpinetin inhibits the reaction [TNF protein results in increased apoptotic process]], in Colon, Cell Line (PMID 31676321)
- TLR4 protein inhibits the reaction [alpinetin inhibits the reaction [IL1B protein results in increased apoptotic process]], in Nucleus Pulposus, Cells, Cultured (PMID 39322069)
- TSC2 protein affects the reaction [alpinetin inhibits the reaction [TNF protein results in increased apoptotic process]], in Caco-2 Cells (PMID 31676321)
- TSC2 protein affects the reaction [alpinetin inhibits the reaction [TNF protein results in increased apoptotic process]], in Colon, Cell Line (PMID 31676321)
- alpinetin inhibits the reaction [TNF protein results in increased autophagosome assembly], in Caco-2 Cells (PMID 31676321)
- alpinetin inhibits the reaction [TNF protein results in increased autophagosome assembly], in Colon, Cell Line (PMID 31676321)
- alpinetin inhibits the reaction [IL1B protein results in decreased cellular metabolic process], in Nucleus Pulposus, Cells, Cultured (PMID 39322069)
- alpinetin inhibits the reaction [IL1B protein results in decreased glutathione peroxidase activity], in Nucleus Pulposus, Cells, Cultured (PMID 39322069)
- TLR4 protein inhibits the reaction [alpinetin inhibits the reaction [IL1B protein results in decreased glutathione peroxidase activity]], in Nucleus Pulposus, Cells, Cultured (PMID 39322069)
- alpinetin inhibits the reaction [IL1B protein results in increased lactate dehydrogenase activity], in Nucleus Pulposus, Cells, Cultured, Extracellular Fluid (PMID 39322069)
- alpinetin inhibits the reaction [[IL1B protein results in increased lipid oxidation] which results in increased abundance of Malondialdehyde], in Nucleus Pulposus, Cells, Cultured (PMID 39322069)
- TLR4 protein inhibits the reaction [alpinetin inhibits the reaction [[IL1B protein results in increased lipid oxidation] which results in increased abundance of Malondialdehyde]], in Nucleus Pulposus, Cells, Cultured (PMID 39322069)
- 2-methyl-2H-pyrazole-3-carboxylic acid (2-methyl-4-o-tolylazophenyl)amide inhibits the reaction [alpinetin inhibits the reaction [TNF protein results in decreased plasma membrane organization]], in Caco-2 Cells (PMID 31676321)
- alpinetin inhibits the reaction [TNF protein results in decreased plasma membrane organization], in Caco-2 Cells (PMID 31676321)
- Chloroquine inhibits the reaction [alpinetin inhibits the reaction [TNF protein results in decreased plasma membrane organization]], in Caco-2 Cells (PMID 31676321)
- TSC2 protein affects the reaction [alpinetin inhibits the reaction [TNF protein results in decreased plasma membrane organization]], in Caco-2 Cells (PMID 31676321)
- alpinetin inhibits the reaction [IL1B protein results in decreased superoxide dismutase activity], in Nucleus Pulposus, Cells, Cultured (PMID 39322069)
- TLR4 protein inhibits the reaction [alpinetin inhibits the reaction [IL1B protein results in decreased superoxide dismutase activity]], in Nucleus Pulposus, Cells, Cultured (PMID 39322069)
